Type: peptide

Targets:
- OT receptor [OXTR] (agonist, full agonist; pKi 9.4; human; PMID 7774575, 8955347)
- V1A receptor [Avpr1a] (agonist, full agonist; pKi 8.5; rat; PMID 7774575)
- V1A receptor [AVPR1A] (agonist, full agonist; pKi 8.3; human; PMID 9322919)
- V1B receptor [AVPR1B] (agonist, full agonist; pKi 8.0; human; PMID 9322919)
- V2 receptor [AVPR2] (agonist, full agonist; pKi 7.6-8.2; human; PMID 9322919, 7774575)

Ligand: arginine vasotocin